Sijunzi decoction
Homo sapiens, Comparative Toxicogenomics Database, MeSH C000629046

Sijunzi decoction results in decreased expression of mRNA:
- AKT1, MTOR, SQSTM1 (PMID 36343798)

Sijunzi decoction results in decreased phosphorylation of protein:
- AKT1, MTOR (PMID 36343798)

Sijunzi decoction results in increased expression of protein:
- BAX, BECN1 (PMID 36343798)

Sijunzi decoction results in decreased expression of protein:
- BCL2, SQSTM1 (PMID 36343798)

Sijunzi decoction results in increased expression of mRNA:
- BECN1 (PMID 36343798)

Interactions in context:
- 2-(4-morpholinyl)-8-phenyl-4H-1-benzopyran-4-one affects the reaction [Sijunzi decoction results in decreased phosphorylation of AKT1 protein] (PMID 36343798)
- IGF1 protein affects the reaction [Sijunzi decoction results in decreased phosphorylation of AKT1 protein] (PMID 36343798)
- 2-(4-morpholinyl)-8-phenyl-4H-1-benzopyran-4-one affects the reaction [Sijunzi decoction results in increased expression of BAX protein] (PMID 36343798)
- IGF1 protein affects the reaction [Sijunzi decoction results in increased expression of BAX protein] (PMID 36343798)
- 2-(4-morpholinyl)-8-phenyl-4H-1-benzopyran-4-one affects the reaction [Sijunzi decoction results in decreased expression of BCL2 protein] (PMID 36343798)
- IGF1 protein affects the reaction [Sijunzi decoction results in decreased expression of BCL2 protein] (PMID 36343798)
- 2-(4-morpholinyl)-8-phenyl-4H-1-benzopyran-4-one affects the reaction [Sijunzi decoction results in increased expression of BECN1 protein] (PMID 36343798)
- IGF1 protein affects the reaction [Sijunzi decoction results in increased expression of BECN1 protein] (PMID 36343798)
- 2-(4-morpholinyl)-8-phenyl-4H-1-benzopyran-4-one affects the reaction [Sijunzi decoction results in decreased expression of and results in increased cleavage of CASP3 protein] (PMID 36343798)
- IGF1 protein affects the reaction [Sijunzi decoction results in decreased expression of and results in increased cleavage of CASP3 protein] (PMID 36343798)
- Sijunzi decoction results in decreased expression of and results in increased cleavage of CASP3 protein (PMID 36343798)
- IGF1 protein affects the reaction [Sijunzi decoction results in decreased expression of SQSTM1 protein] (PMID 36343798)
- IGF1 protein affects the reaction [Sijunzi decoction results in decreased phosphorylation of MTOR protein] (PMID 36343798)
- 2-(4-morpholinyl)-8-phenyl-4H-1-benzopyran-4-one affects the reaction [Sijunzi decoction results in decreased phosphorylation of MTOR protein] (PMID 36343798)
- 2-(4-morpholinyl)-8-phenyl-4H-1-benzopyran-4-one affects the reaction [Sijunzi decoction results in decreased expression of SQSTM1 protein] (PMID 36343798)

Effects on cell and tissue processes:
- 2-(4-morpholinyl)-8-phenyl-4H-1-benzopyran-4-one affects the reaction [Sijunzi decoction affects apoptotic process], in HCT116 Cells (PMID 36343798)
- 2-(4-morpholinyl)-8-phenyl-4H-1-benzopyran-4-one affects the reaction [Sijunzi decoction affects apoptotic process], in Intestine, Large, Cell Line, Tumor (PMID 36343798)
- IGF1 protein affects the reaction [Sijunzi decoction affects apoptotic process], in HCT116 Cells (PMID 36343798)
- IGF1 protein affects the reaction [Sijunzi decoction affects apoptotic process], in Intestine, Large, Cell Line, Tumor (PMID 36343798)
- Sijunzi decoction affects apoptotic process, in HCT116 Cells (PMID 36343798)
- Sijunzi decoction affects apoptotic process, in Intestine, Large, Cell Line, Tumor (PMID 36343798)
- Sijunzi decoction results in decreased cell population proliferation, in Urinary Bladder, Cell Line, Tumor (PMID 36343798)
- 2-(4-morpholinyl)-8-phenyl-4H-1-benzopyran-4-one affects the reaction [Sijunzi decoction affects cellular metabolic process], in HCT116 Cells (PMID 36343798)
- 2-(4-morpholinyl)-8-phenyl-4H-1-benzopyran-4-one affects the reaction [Sijunzi decoction affects cellular metabolic process], in Intestine, Large, Cell Line, Tumor (PMID 36343798)
- IGF1 protein affects the reaction [Sijunzi decoction affects cellular metabolic process], in HCT116 Cells (PMID 36343798)
- IGF1 protein affects the reaction [Sijunzi decoction affects cellular metabolic process], in Intestine, Large, Cell Line, Tumor (PMID 36343798)
- Sijunzi decoction affects cellular metabolic process, in HCT116 Cells (PMID 36343798)
- Sijunzi decoction affects cellular metabolic process, in Intestine, Large, Cell Line, Tumor (PMID 36343798)
